Possible Homo sapiens genes, matched automatically to the figure's text: IFNAR1, IFNAR2, TLR2, TLR4, MAL, PIAS1, MYD88, STAT1, STAT2, TBK1, TRAF6, TAB2, IRF9, IRF3, IRF7, ISG15, USP18

Caption: Schematic overview of pioglitazone effects on TLR and interferon (IFN) pathway. Pioglitazone decreased Tlr4 and Tlr2 receptor expression together with Mal and Myd88 (marked in orange). The major effect was observed in decreased expression of downstream pathway components such as Irf3 and Irf7, whose activation subsequently upregulates IFN and IFN-inducible gene expression, as found in our gentamicin-treated OCs. Pioglitazone upregulated Pias1 (marked in green). PIAS1 can interact with IRF3 and inhibit its DNA-binding activity. PIAS1 acts as a mediator of IRF7 sumoylation. Irf7 expression is dependent on the activated IFN I and TLR pathways. IRF7 protein itself promotes IFN-α and Irf7 gene expression by binding to interferon-sensitive response element (ISRE), and interference with its activation and nuclear translocation could lead to decreased Irf7 mRNA levels. We have discovered increased phosphorylation of IRF7 protein in samples exposed to gentamicin, whereas pioglitazone-treated samples had levels similar to control samples. The third point of PIAS1 interaction with the IFN pathway could be the blocking of STAT1 and subsequent activation of ISRE-mediated gene transcription. By interfering at any of these points, PIAS1 could decrease IFN and IFN-inducible gene expression, leading to inhibition of IFN-dependent IFN-pathway activation (red arrow).
Paper: Pioglitazone Ameliorates Gentamicin Ototoxicity by Affecting the TLR and STAT Pathways in the Early Postnatal Organ of Corti. Marijana Sekulic-Jablanovic, et al. Front Cell Neurosci. 2020;14:566148. PMC7658481, F6
Pathway figure: Pioglitazone effects on TLR and interferon (IFN) pathway
